OptFlux repository model iSR432: pyruvate metabolism
Organism: an organism that the file does not name
14 reactions.

1. alanineracemase (ALAR), EC 5.1.1.1
   ala-L <-> ala-D  (cytosol)

2. oxaloacetatedecarboxylase (OAAdecarb), EC 4.1.1.3
   Oxaloacetate <-> Pyruvate + CO2  (cytosol)

3. L-lactatedehydrogenase (LDH_L), EC 1.1.1.27
   lac-L + NAD+ <-> H+ + NADH + Pyruvate  (cytosol)

4. pyruvatesynthase (POR2), EC 1.2.7.1
   CoA + 2 Ferredoxin (oxidized) 2[4Fe-4S] + Pyruvate <-> Acetyl-CoA + CO2 + 2 Ferredoxin (reduced) 2[4Fe-4S] + H+  (cytosol)

5. phosphotransacetylase (PTAr), EC 2.3.1.8
   Acetyl-CoA + Phosphate <-> Acetyl phosphate + CoA  (cytosol)

6. acetatekinase (ACKr), EC 2.7.2.1
   Acetate + ATP C10H12N5O13P3 <-> Acetyl phosphate + ADP C10H12N5O10P2  (cytosol)

7. acetaldehydedehydrogenase(acetylating) (ACALD), EC 1.2.1.10
   Acetaldehyde + CoA + NAD+ <-> Acetyl-CoA + H+ + NADH  (cytosol)

8. pyruvateformatelyase (PFL), EC 2.3.1.54
   CoA + Pyruvate -> Acetyl-CoA + Formate  (cytosol)

9. formatedehydrogenase (FDH), EC 1.2.1.2
   Formate + NAD+ -> CO2 + NADH  (cytosol)

10. alcoholdehydrogenase(ethanol) (ALCD2x), EC 1.1.1.1
   Ethanol + NAD+ <-> Acetaldehyde + H+ + NADH  (cytosol)

11. aldehydedehydrogenase(acetaldehyde,NAD) (ALDD2x), EC 1.2.1.3
   Acetaldehyde + H2O + NAD+ -> Acetate + 2 H+ + NADH  (cytosol)

12. acetyl-CoAsynthetase (ACS), EC 6.2.1.1
   Acetate + ATP C10H12N5O13P3 + CoA -> Acetyl-CoA + AMP C10H12N5O7P + Diphosphate  (cytosol)

13. Phosphoenolpyruvatecarboxykinase(GTP) (PEPCK), EC 4.1.1.32
   GTP C10H12N5O14P3 + Oxaloacetate -> CO2 + GDP C10H12N5O11P2 + Phosphoenolpyruvate  (cytosol)

14. phosphoenolpyruvatecarboxykinase (PPCK), EC 4.1.1.49
   ATP C10H12N5O13P3 + Oxaloacetate -> ADP C10H12N5O10P2 + CO2 + Phosphoenolpyruvate  (cytosol)